Siroheme biosynthesis in Shigella sonnei (strain Ss046)

Class: Porphyrin-containing compound metabolism

Sub-pathway: precorrin-2 from uroporphyrinogen III
Step 1 of 1: Siroheme synthase, gene cysG (SSON_3499), UniProt Q3YWQ3, EC 2.1.1.107, 1.3.1.76, 4.99.1.4
  uroporphyrinogen III + 2 S-adenosyl-L-methionine = precorrin-2 + 2 S-adenosyl-L-homocysteine + H(+) [RHEA:32459]
  precorrin-2 + NAD(+) = sirohydrochlorin + NADH + 2 H(+) [RHEA:15613]
  siroheme + 2 H(+) = sirohydrochlorin + Fe(2+) [RHEA:24360]
  Evidence for the pathway: by sequence model

Sub-pathway: sirohydrochlorin from precorrin-2
Step 1 of 1: Siroheme synthase, gene cysG (SSON_3499), UniProt Q3YWQ3, EC 2.1.1.107, 1.3.1.76, 4.99.1.4
  uroporphyrinogen III + 2 S-adenosyl-L-methionine = precorrin-2 + 2 S-adenosyl-L-homocysteine + H(+) [RHEA:32459]
  precorrin-2 + NAD(+) = sirohydrochlorin + NADH + 2 H(+) [RHEA:15613]
  siroheme + 2 H(+) = sirohydrochlorin + Fe(2+) [RHEA:24360]
  Function: Multifunctional enzyme that catalyzes the SAM-dependent methylations of uroporphyrinogen III at position C-2 and C-7 to form precorrin-2 via precorrin-1. Then it catalyzes the NAD-dependent ring dehydrogenation of precorrin-2 to yield sirohydrochlorin. Finally, it catalyzes the ferrochelation of sirohydrochlorin to yield siroheme.
  Evidence for the pathway: by sequence model

Sub-pathway: siroheme from sirohydrochlorin
Step 1 of 1: Siroheme synthase, gene cysG (SSON_3499), UniProt Q3YWQ3, EC 2.1.1.107, 1.3.1.76, 4.99.1.4
  uroporphyrinogen III + 2 S-adenosyl-L-methionine = precorrin-2 + 2 S-adenosyl-L-homocysteine + H(+) [RHEA:32459]
  precorrin-2 + NAD(+) = sirohydrochlorin + NADH + 2 H(+) [RHEA:15613]
  siroheme + 2 H(+) = sirohydrochlorin + Fe(2+) [RHEA:24360]
  Function: Multifunctional enzyme that catalyzes the SAM-dependent methylations of uroporphyrinogen III at position C-2 and C-7 to form precorrin-2 via precorrin-1. Then it catalyzes the NAD-dependent ring dehydrogenation of precorrin-2 to yield sirohydrochlorin. Finally, it catalyzes the ferrochelation of sirohydrochlorin to yield siroheme.
  Evidence for the pathway: by sequence model
